# ygjI

Organism: Escherichia coli K-12 MG1655
Source: RegulonDB 14.5
Location: 3226234-3227667, forward strand
Promoter sequences: the transcription start is the capital letter

Genes in order:
1. ygjI (b3078): putative transporter YgjI

Transcription units:
- ygjI; activated by GlaR; repressed by Nac. Weak evidence.
